Curated chemical-gene interactions, Comparative Toxicogenomics Database
Organism: Homo sapiens

Interactions in context:
- CD274 protein affects the reaction [ERBB2 protein results in increased susceptibility to the compound] (PMID 34657203)
- ERBB2 protein results in increased susceptibility to the compound (PMID 34657203)
- PDCD1 protein affects the reaction [ERBB2 protein results in increased susceptibility to the compound] (PMID 34657203)

Effects on cell and tissue processes:
- [CD274 protein affects the reaction [ERBB2 protein results in increased susceptibility to the compound]] which affects cell population proliferation, in Breast, Cell Line, Tumor (PMID 34657203)
- [PDCD1 protein affects the reaction [ERBB2 protein results in increased susceptibility to the compound]] which affects cell population proliferation, in Breast, Cell Line, Tumor (PMID 34657203)
- CD274 protein affects the reaction [[ERBB2 protein results in increased susceptibility to the compound] which results in decreased cellular metabolic process], in Breast, Cell Line, Tumor (PMID 34657203)
- [ERBB2 protein results in increased susceptibility to the compound] which results in decreased cellular metabolic process, in Breast, Cell Line, Tumor (PMID 34657203)
- PDCD1 protein affects the reaction [[ERBB2 protein results in increased susceptibility to the compound] which results in decreased cellular metabolic process], in Breast, Cell Line, Tumor (PMID 34657203)
- [CD274 protein affects the reaction [ERBB2 protein results in increased susceptibility to the compound]] which affects leukocyte migration involved in immune response, in Breast, Cell Line, Tumor (PMID 34657203)
- [PDCD1 protein affects the reaction [ERBB2 protein results in increased susceptibility to the compound]] which affects leukocyte migration involved in immune response, in Breast, Cell Line, Tumor (PMID 34657203)
- [ERBB2 protein results in increased susceptibility to the compound] which results in increased T cell migration, in Breast, Cell Line, Tumor (PMID 34657203)

Compound: disitamab vedotin (MeSH C000722994)
